Moxisylyte
KEGG drug group DG00287

[Class]
Cardiovascular agent
DG01466  Adrenergic receptor antagonist
DG01465  alpha-Adrenergic receptor antagonist
DG01457  alpha1-Adrenergic receptor antagonist

[Members]
D08239  Moxisylyte (INN)
D01571  Moxisylyte hydrochloride (JAN)

[Comment]
ATC code: C04AX10 G04BE06
